KEAP1: innate immunity interactions
Curated in InnateDB. Organism: Homo sapiens.

KEAP1 physically associates with RELA (physical association). coimmunoprecipitation, epithelial cell, embryonic kidney cell line, PMID 21988832